N-acetylneuraminate metabolism in Pongo pygmaeus (Bornean orangutan)

Class: Amino-sugar metabolism

Member: Cytidine monophosphate-N-acetylneuraminic acid hydroxylase, gene CMAH, UniProt Q8MJC6, EC 1.14.18.2
  CMP-N-acetyl-beta-neuraminate + 2 Fe(II)-[cytochrome b5] + O2 + 2 H(+) = CMP-N-glycoloyl-beta-neuraminate + 2 Fe(III)-[cytochrome b5] + H2O [RHEA:16145]
  Cofactors: [2Fe-2S] cluster
  Location: Cytoplasm
